JWS Online model kouril7

Theresa Kouril,1,2 Johann J. Eicher,2 Bettina Siebers1 and Jacky L. Snoep2,3,4,*
1Molecular Enzyme Technology and Biochemistry (MEB), BiofilmCentre, Faculty of Chemistry, University of Duisburg-Essen, Duisburg, Germany; 2Department of Biochemistry, Stellenbosch University, Private Bag X1, Matieland 7602, South Africa; 3Molecular Cell Physiology, Vrije Universiteit Amsterdam, Amsterdam, The Netherlands; 4MIB, University of Manchester, Manchester, UK.
In (hyper)thermophilic organisms metabolic processes have to be adapted to function optimally at high temperature. We compared the gluconeogenetic conversion of 3-phosphoglycerate via 1,3-bisphosphoglycerate to glyceraldehyde-3-phosphate at 30 C and at 70 C. At 30 C it was possible to produce 1,3-bisphosphoglycerate from 3-phosphoglycerate, but at 70 C, 1,3- bisphosphoglycerate was dephosphorylated rapidly to 3-phosphoglycerate, effectively turning the phosphoglycerate kinase into a futile cycle. When phosphoglycerate kinase was incubated together with glyceraldehyde 3-phosphate dehydrogenase it was possible to convert 3-phosphoglycerate to glyceraldehyde 3-phosphate, both at 30 C and at 70 C, however, at 70 C only low concentrations of product were observed due to thermal instability of glyceraldehyde 3-phosphate. Thus, thermolabile intermediates challenge central metabolic reactions and require special adaptation strategies for life at high temperature.
Microbiology
| Simulation | |
|---|---|
| kouril2017_Fig4b |

| Name | Definition |
|---|
| Id | Name | Spatial dimensions | Size | |
|---|---|---|---|---|
| default | — | 0.0 | 1.0 |
| Id | Name | Initial quantity | Compartment | Fixed | |
|---|---|---|---|---|---|
| ADP | — | 0.0 | default | ✘ | |
| ATP | — | 10.0 | default | ✘ | |
| BPG | — | 0.0 | default | ✘ | |
| GA | — | 0.0 | default | ✔ | |
| Glc | — | 10.0 | default | ✘ | |
| NAD | — | 0.0 | default | ✘ | |
| NADH | — | 0.2 | default | ✘ | |
| P3G | — | 3.0 | default | ✘ | |
| gap | — | 0.365 | default | ✘ | |
| pep | — | 10.0 | default | ✘ | |
| pyr | — | 0.15 | default | ✘ |

| Definition |
|---|
| Id | Name | Objective coefficient | Reaction Equation and Kinetic Law | Flux bounds | |
|---|---|---|---|---|---|
| v1 | — | ATP + P3G = ADP + BPG -(VmPGK * (KeqPGK * BPG * ADP - ATP * P3G)) / (KmPGKATP * KmPGKP3G * (1 + ADP / KmPGKADP + ATP / KmPGKATP) * (1 + BPG / KmPGKBPG + P3G / KmPGKP3G)) | |||
| v2 | — | ADP + pep = ATP + pyr kPK * ADP * pep | |||
| v4 | — | NADH + BPG = NAD + gap -(-(VmGAPDHr * BPG * NADH / (KmGAPDHBPG * KmGAPDHNADH)) + VmGAPDHf * NAD * gap / (KmGAPDHGAP * KmGAPDHNAD)) / ((1 + NAD / KmGAPDHNAD + NADH / KmGAPDHNADH) * (1 + BPG / KmGAPDHBPG + gap / KmGAPDHGAP)) | |||
| v5 | — | NAD + Glc = NADH + GA kGDH * Glc * NAD |
| Id | Value | |
|---|---|---|
| KeqPGK | 3200.0 | |
| KmGAPDHBPG | 0.0098 | |
| KmGAPDHGAP | 0.21 | |
| KmGAPDHNAD | 0.09 | |
| KmGAPDHNADH | 0.06 | |
| KmPGKADP | 0.2 | |
| KmPGKATP | 0.3 | |
| KmPGKBPG | 0.003 | |
| KmPGKP3G | 0.53 | |
| VmGAPDHf | 0.188086 | |
| VmGAPDHr | 1.04 | |
| VmPGK | 0.038 | |
| kGDH | 10.0 | |
| kPK | 10.0 |
| Id | Value | Reaction |
|---|
| Definition |
|---|
| Definition |
|---|
| Definition |
|---|
| Definition |
|---|
| Trigger | Assignments |
|---|